diethyl malate
Mus musculus, Comparative Toxicogenomics Database, MeSH C058705

Diethyl malate affects the expression of mRNA:
- Acta2, Actc1, Actn3, Adcy1, Adh1, Agt, Aldh1a7, C3, Cacnb2, Cacnb4, Camk2a, Cbr2, Ccl20, Ccl6, Ccl7, Ccl9, Col11a1, Col2a1, Col3a1, Col6a1, Comp, Cxcl1, Cxcl12, Cxcl5, Cyp2j9, Dapk2, Dhrs3, Dhx58, Edar, Ednra, Epas1, Epha7, Ephb2, Ephb6, Fgf10, Fgf18, Fgfr2, Fst, Fzd2, Fzd7, Gclc, Gclm, Ggt6, Gli2, Gnao1, Gng7, Gsr, Gss, Gsta1, Gsta3, Gucy1a1, Gucy1b1, H2-DMb1, H2-M3, Hck, Hgf, Igf1, Il15, Il18, Irag1, Irf7, Isg15, Itga11, Itga3, Kcnmb4, Lama1, Lama4, Myl9, Odc1, Pdgfb, Pdgfd, Pf4, Pik3ip1, Plxnc1, Prkg1, Ptgis, Ramp2, Rgs3, Rigi, Runx1t1, Sema3b, Sema4g, Sema5a, Stat1, Tgfb2, Thbs1, Thbs2, Tnc, Tnfrsf11b, Tnnt1, Tslp (PMID 24814887)

Diethyl malate affects the phosphorylation of protein:
- Mapk1, Mapk3 (PMID 24814887)

Interactions in context:
- S-ethyl glutathione inhibits the reaction [diethyl malate affects the expression of CAMK2A mRNA] (PMID 24814887)
- S-ethyl glutathione inhibits the reaction [diethyl malate affects the expression of CXCL12 mRNA] (PMID 24814887)
- S-ethyl glutathione inhibits the reaction [diethyl malate affects the expression of FGF18 mRNA] (PMID 24814887)
- S-ethyl glutathione inhibits the reaction [diethyl malate affects the expression of GCLM mRNA] (PMID 24814887)
- S-ethyl glutathione inhibits the reaction [diethyl malate affects the expression of GSS mRNA] (PMID 24814887)
- S-ethyl glutathione inhibits the reaction [diethyl malate affects the expression of GSTA1 mRNA] (PMID 24814887)
- S-ethyl glutathione inhibits the reaction [diethyl malate affects the expression of GSTA3 mRNA] (PMID 24814887)
- S-ethyl glutathione inhibits the reaction [diethyl malate affects the phosphorylation of MAPK1 protein] (PMID 24814887)
- S-ethyl glutathione inhibits the reaction [diethyl malate affects the phosphorylation of MAPK3 protein] (PMID 24814887)
- S-ethyl glutathione inhibits the reaction [diethyl malate affects the expression of PDGFB mRNA] (PMID 24814887)
- S-ethyl glutathione inhibits the reaction [diethyl malate affects the expression of TGFB2 mRNA] (PMID 24814887)

Effects on cell and tissue processes:
- [diethyl malate co-treated with Tetradecanoylphorbol Acetate co-treated with Methylcholanthrene] results in increased apoptotic DNA fragmentation, in Embryonic Structures, Cell Line (PMID 24814887)
- S-ethyl glutathione inhibits the reaction [[diethyl malate co-treated with Tetradecanoylphorbol Acetate co-treated with Methylcholanthrene] results in increased apoptotic DNA fragmentation], in Embryonic Structures, Cell Line (PMID 24814887)
- 2-(2-amino-3-methoxyphenyl)-4H-1-benzopyran-4-one inhibits the reaction [[diethyl malate co-treated with Tetradecanoylphorbol Acetate co-treated with Methylcholanthrene] results in decreased cell population proliferation], in Embryonic Structures, Cell Line (PMID 24814887)
- [diethyl malate co-treated with Tetradecanoylphorbol Acetate co-treated with Methylcholanthrene] results in decreased cell population proliferation, in Embryonic Structures, Cell Line (PMID 24814887)
- pyrazolanthrone inhibits the reaction [[diethyl malate co-treated with Tetradecanoylphorbol Acetate co-treated with Methylcholanthrene] results in decreased cell population proliferation], in Embryonic Structures, Cell Line (PMID 24814887)
- SB 203580 inhibits the reaction [[diethyl malate co-treated with Tetradecanoylphorbol Acetate co-treated with Methylcholanthrene] results in decreased cell population proliferation], in Embryonic Structures, Cell Line (PMID 24814887)
- S-ethyl glutathione inhibits the reaction [[diethyl malate co-treated with Tetradecanoylphorbol Acetate co-treated with Methylcholanthrene] results in decreased cell population proliferation], in Embryonic Structures, Cell Line (PMID 24814887)
